# Map1s (microtubule-associated protein 1S)

Organism: Mus musculus
Source: PhosphoSitePlus regulatory sites

Modified sites with a known effect (2):
- S786 phosphorylation: KAPARPSsASATPRA | process: cytoskeletal reorganization | note: inhibit microtubule binding | PMID 30266824
- S812 phosphorylation: GDRNRPLsARSEPAD | process: cytoskeletal reorganization | note: inhibit microtubule binding | PMID 30266824

Protein type: Apoptosis; Microtubule-binding
UniProt: Q8C052
